mTOR Signaling Pathway Regulates the Release of Proinflammatory Molecule CCL5 Implicated in the Pathogenesis of Autism Spectrum Disorder
mTOR Signaling Pathway Regulates the Release of Proinflammatory Molecule CCL5 Implicated in the Pathogenesis of Autism Spectrum Disorder. Baojiang Wang, et al. Front Immunol. 2022;13:818518. PMC9002353, F7

Schematic representation of a proposed mechanism of CCL5 release involving activation of the mTOR pathway. In our study, mTOR signaling is activated in ASD patients. Phosphorylated mTOR at serine residue 2448 down-regulates the phosphorylation of GSK-3β at Ser9, and contributes to the reduction in phosphorylation of CREB at Ser133, which leads to the decreased binding of CREB to CREBBP. Thereby more available CREBBP could bind with NF-κB, which promotes the CCL5 production. The up-regulation and down-regulation of the component involved in the signaling pathway are indicated with an up arrow (red) and a down arrow (blue), respectively.

Possible Homo sapiens genes, matched automatically to the figure's text: MTOR, GSK3B, CREBBP, CCL5
